Relations of Homo sapiens RPS3A in Comparative Toxicogenomics Database, through Pathway Commons
This database curates links between chemicals and genes. Its gene-to-gene pairs are inferred by rule, often only because both genes are linked to the same chemical, so the cited papers may not show a direct effect.

RPS3A has its expression controlled by FGF2 [PMID 37664457]; NAT10 [PMID 35877022].
RPS3A has its state changed by AQP7 [PMID 11972053, 32406909]; AQP9 [PMID 11972053, 19341753, 32406909]; AS3MT [PMID 28537708, 32406909]; CTSL [PMID 23968587, 32406909]; GSTO1 [PMID 16930657, 32406909]; OGA; PNP [PMID 12928150, 19248796, 32406909]; SLCO1B1 [PMID 16479312, 32406909].
RPS3A is affected by (-)-epigallocatechin 3-gallate [PMID 22079256, 31195006]; 2,2',4,4'-Tetrabromodiphenyl ether [PMID 31675489]; 2,4,6-tribromophenol [PMID 31675489]; 4,4'-sulfonyldiphenol [PMID 34186270]; CGP 52608 [PMID 28238834]; FR900359 [PMID 37730182]; Resveratrol [PMID 18089832]; acrolein [PMID 32845096]; aflatoxin B1 [PMID 27153756]; arsenite(3-) [PMID 32406909]; benzo[a]pyrene [PMID 27901495]; bisphenol A [PMID 21786754, 25594700, 29275510, 30816183, 30903817, 31675489 and 2 more]; bisphenol F [PMID 34186270]; cadmium atom [PMID 35301059]; caffeine [PMID 31195006, 35688186]; chloropicrin [PMID 26352163]; chromium(6+) [PMID 30690063]; cisplatin [PMID 27392435]; copper(II) sulfate [PMID 19549813]; coumarin [PMID 35688186]; decabromodiphenyl ether [PMID 31675489]; dicrotophos [PMID 28302478]; diethylstilbestrol [PMID 15766595]; disodium selenite [PMID 18175754]; enzyme inhibitor [PMID 23301498].
RPS3A is affected by fenbuconazole [PMID 15942997]; hydrogen peroxide [PMID 21179406]; ivermectin [PMID 32959892]; mitomycin C [PMID 12760830]; nickel subsulfide [PMID 12760830]; ozone [PMID 32845096]; paracetamol [PMID 22230336]; perfluorooctanoic acid [PMID 26879310]; potassium chromate [PMID 22079256]; ribonucleotide; sodium arsenite [PMID 30528433]; sodium dichromate [PMID 12760830]; valproic acid [PMID 23179753].
RPS3A is in a complex with G3BP1; RORA.